# NFAT5 (nuclear factor of activated T cells 5)

Organism: Homo sapiens
Source: OmniPath curated transcription factor targets

Targets, with the resources that list them (7):
- LTB (lymphotoxin beta): CollecTRI, DoRothEA, GEREDB, TRRUST; PMID 11485737
- CDKN2A (cyclin dependent kinase inhibitor 2A): CollecTRI, DoRothEA, HTRI, HTRIdb; PMID 19340300
- CYP3A7 (cytochrome P450 family 3 subfamily A member 7): CollecTRI, DoRothEA, TRRUST; PMID 17600221
- CCL2 (C-C motif chemokine ligand 2): CollecTRI, CytReg, DoRothEA, ExTRI, TRRUST; PMID 22619484, 23233732
- LCN2 (lipocalin 2): DoRothEA, IntAct, SIGNOR; PMID 22266867
- TNF (tumor necrosis factor): CollecTRI, CytReg, DoRothEA, DoRothEA-A, ExTRI, HTRI, HTRIdb, ORegAnno, TRRUST; PMID 11485737, 16027109
- S100A4 (S100 calcium binding protein A4): CollecTRI, DoRothEA, DoRothEA-A, GEREDB, HTRI, HTRIdb, IntAct, SIGNOR; PMID 19011242, 21289293, 22266867
